TLE3: pathway-derived functional interactions
Reactome functional interaction network. Organism: Homo sapiens.

- TLE3 acts on [catalysis, shared input] RPS27A, UBA52, UBB, UBC.
- TLE3 is acted on by [expression control, same complex, same reaction, shared input] TCF7L2.
- TLE3 is acted on by [expression control] NFYB.
- TLE3 is functionally linked, without direction, to [same complex, shared input] ESR1, FOXA1, GATA3, HDAC1, HDAC2, HDAC3, HDAC8, HES1, LEF1, NRIP1, PGR, TLE5, XIAP.
- TLE3 is functionally linked, without direction, to [same complex] EP300.
- TLE3 is functionally linked, without direction, to [same reaction] CTBP1.
- TLE3 is functionally linked, without direction, to [shared input] CTNNB1.